Lipopolysaccharide biosynthesis in Acetobacter pomorum
Subsystem of Ankrah2021 - Genome scale metabolic model of Drosophila gut microbe Acetobacter pomorum (BioModels MODEL2002040003), a genome-scale metabolic model of Acetobacter pomorum. It holds 13 reactions and 14 genes.

reaction | equation | compartment | EC | gene rule | PMID
DTDP-4-dehydrorhamnose reductase | dTDP-4-dehydro-6-deoxy-L-mannose + H+ + NADPH → dTDP-L-rhamnose + NADP+ | cytoplasm | 1.1.1.133 | ApDm4_1983 | -
UDP-N-acetylglucosamine acyltransferase | (R)-3-Hydroxytetradecanoyl-[acyl-carrier protein] + UDP-N-acetyl-D-glucosamine ⇌ acyl carrier protein + UDP-3-O-(3-hydroxytetradecanoyl)-N-acetylglucosamine | cytoplasm | 2.3.1.129 | ApDm4_2658 | -
UDP-3-O-acetylglucosamine deacetylase | H2O + UDP-3-O-(3-hydroxytetradecanoyl)-N-acetylglucosamine → Acetate + UDP-3-O-(3-hydroxytetradecanoyl)-D-glucosamine | cytoplasm | 3.5.1.108 | ApDm4_1111 | -
UDP-3-O-(3-hydroxymyristoyl)glucosamine acyltransferase | (R)-3-Hydroxytetradecanoyl-[acyl-carrier protein] + UDP-3-O-(3-hydroxytetradecanoyl)-D-glucosamine → acyl carrier protein + H+ + UDP-2,3-bis(3-hydroxytetradecanoyl)glucosamine | cytoplasm | 2.3.1.191 | ApDm4_2661 | -
Lipid A disaccaride synthase | 2,3-Bis(3-hydroxytetradecanoyl)-beta-D-glucosaminyl 1-phosphate + UDP-2,3-bis(3-hydroxytetradecanoyl)glucosamine → H+ + Lipid A Disaccharide + UDP | cytoplasm | 2.4.1.182 | ApDm4_0042 | -
Tetraacyldisaccharide 4'kinase | ATP + Lipid A Disaccharide → ADP + H+ + 2,3,2'3'-Tetrakis(beta-hydroxymyristoyl)-D-glucosaminyl-1,6-beta-D-glucosamine 1,4'-bisphosphate | cytoplasm | 2.7.1.130 | ApDm4_0650 | -
3-deoxy-D-manno-octulosonic acid transferase | CMP-3-deoxy-D-manno-octulosonate + 2,3,2'3'-Tetrakis(beta-hydroxymyristoyl)-D-glucosaminyl-1,6-beta-D-glucosamine 1,4'-bisphosphate → CMP + H+ + KDO-lipid IV(A) | cytoplasm | 2.4.99.12 | ApDm4_0651 | -
3-deoxy-D-manno-octulosonic acid transferase | CMP-3-deoxy-D-manno-octulosonate + KDO-lipid IV(A) → CMP + H+ + KDO(2)-lipid IV(A) | cytoplasm | 2.4.99.13 | ApDm4_0651 | -
Endotoxin Synthesis (lauroyl transferase) | Dodecanoyl-ACP (n-C12:0ACP) + KDO(2)-lipid IV(A) → acyl carrier protein + KDO(2)-lipid IV(A) with laurate | cytoplasm | 2.3.1.241 | ApDm4_0649 | -
3-deoxy -D-manno-octulosonic -acid 8-phosphate synthase | D-Arabinose 5-phosphate + H2O + Phosphoenolpyruvate → 3-Deoxy-D-manno-octulosonate 8-phosphate + Phosphate | cytoplasm | 2.5.1.55 | ApDm4_0588 | -
3-deoxy-manno-octulosonate cytidylyltransferase | CTP + 3-Deoxy-D-manno-2-octulosonate → CMP-3-deoxy-D-manno-octulosonate + Diphosphate | cytoplasm | 2.7.7.38 | ApDm4_0628 or ApDm4_2666 | -
ADP-D-glycero-D-manno-heptose epimerase | ADP-D-glycero-D-manno-heptose → ADP-L-glycero-D-manno-heptose | cytoplasm | 5.1.3.20 | ApDm4_2331 | -
Heptosyltransferase II (LPS core synthesis) | ADP-L-glycero-D-manno-heptose + heptosyl-kdo2-lipidA → ADP + H+ + heptosyl-heptosyl-kdo2-lipidA | cytoplasm | 2.4.1.- | ApDm4_1039 or ApDm4_0047 | -

Genes: ApDm4_1983, ApDm4_2658, ApDm4_1111, ApDm4_2661, ApDm4_0042, ApDm4_0650, ApDm4_0588, ApDm4_0628, ApDm4_2666, ApDm4_0651, ApDm4_0649, ApDm4_1039, ApDm4_0047, ApDm4_2331